Regulon: XosR regulon
Species: Bifidobacterium adolescentis ATCC 15703
Database: RegPrecise 3
Biological process: Xylooligosacharides utilization
Regulator family: LacI
Regulator locus tag: BAD_0424
Regulog: XosR - Bifidobacteriaceae
Regulator type: Transcription factor
Size: 6 genes in 2 operons
Method: comparative genomics reconstruction; positions are relative to the first gene's start codon

Regulated operons:
Operon xosR
  Sites: CCTTCGAAAATTTCCATTT at -214 (score 5.4); ATATCGAAAGTTTCGAAAA at -80 (score 5.7); AAACCGAAACTTTCGTTCG at -57 (score 5.7)
  xosR (BAD_0424): Transcriptional regulator of xylooligosacharides utilization, LacI family
Operon xosA-xosB-xosC-xynB-PF03629
  Sites: CGAACGAAAGTTTCGGTTT at -298 (score 5.7); TTTTCGAAACTTTCGATAT at -275 (score 5.7); AAATGGAAATTTTCGAAGG at -141 (score 5.4)
  xosA (BAD_0425): Xylooligosacharides ABC transporter, substrate binding protein
  xosB (BAD_0426): Xylooligosacharides ABC transporter, permease protein 2
  xosC (BAD_0427): Xylooligosacharides ABC transporter, permease protein 2
  xynB (BAD_0428): Beta-xylosidase (EC 3.2.1.37)
  PF03629 (BAD_0429): protein of unknown function DUF303, acetylesterase putative
